TRIP10 (Homo sapiens): relations recorded in Comparative Toxicogenomics Database
Pathway Commons computed the links between genes from records about chemicals. Many just mean that two genes share a chemical or a treatment in the cited papers.

TRIP10 has its expression controlled by INS [PMID 28628672]; PPARA [PMID 19710929].
TRIP10 is affected by 2,2',4,4'-Tetrabromodiphenyl ether [PMID 31675489]; 2,4,6-tribromophenol [PMID 31675489]; 3-isobutyl-1-methyl-7H-xanthine [PMID 28628672]; 8-Br-cAMP [PMID 22079614]; FR900359 [PMID 37730182]; L-ascorbic acid [PMID 16443354]; N(alpha)-methyl-L-tryptophan [PMID 31054353]; S-(1,2-dichlorovinyl)-L-cysteine [PMID 35811015]; aflatoxin B1 [PMID 20106945, 22100608]; all-trans-retinoic acid [PMID 16443354, 33167477]; atrazine [PMID 22378314, 25929836]; benzo[a]pyrene [PMID 20064835, 27901495, 32234424]; bis(2-chloroethyl) sulfide [PMID 19845377]; bisphenol F [PMID 28628672]; cadmium dichloride [PMID 26472689]; caffeine [PMID 35688186]; cisplatin [PMID 27594783]; cobalt dichloride [PMID 19376846]; cyclosporin A [PMID 20106945, 25562108]; dexamethasone [PMID 28628672]; doxorubicin [PMID 29803840]; hydralazine [PMID 17183730]; indometacin [PMID 28628672]; ivermectin [PMID 32959892]; lipopolysaccharide [PMID 35811015].
TRIP10 is affected by nickel sulfate [PMID 16780908]; niclosamide [PMID 36318118]; pirinixic acid [PMID 19710929]; potassium dichromate [PMID 11678601]; sodium arsenite [PMID 20816728]; temozolomide [PMID 31758290]; valproic acid [PMID 17183730, 29154799].